Ligand: compound 69 [PMID: 19136975]
Type: synthetic organic

Targets:
PLD1 [PLD1] (inhibitor, inhibition, selective; pIC50 7.3; human; PMID 19136975)
PLD2 [PLD2] (inhibitor, inhibition; pIC50 6.0; human; PMID 19136975)